1,2-di-(9Z-hexadecenoyl)-sn-glycerol (cpd41285) in ModelSEED biochemistry

formula C35H64O5, charge 0; SMILES CCCCCC/C=C\CCCCCCCC(=O)OC[C@H](CO)OC(=O)CCCCCCC/C=C\CCCCCC; InChIKey HSQHRRHRYJNSOC-DWCRPSDDSA-N

Synonyms: (2S)-3-hydroxypropane-1,2-diyl (9Z,9'Z)bis-hexadec-9-enoate; DAG(16:1/16:1); DAG(16:1n7/16:1n7); DAG(32:2); DG(16:1(9Z)/16:1(9Z)/0:0); DG(16:1/16:1/0:0); DG(16:1w7/16:1w7); DG(32:2)

ChEBI 84417

Consumed in:
- CDPcholine + 1,2-di-(9Z-hexadecenoyl)-sn-glycerol <=> CMP + H+ + 1,2-di-(9Z-hexadecenoyl)-sn-glycero-3-phosphocholine (rxn53686)
- CDPethanolamine + 1,2-di-(9Z-hexadecenoyl)-sn-glycerol <=> CMP + H+ + 1-16:1-2-16:1-phosphatidylethanolamine (rxn53687)